A compound

Properties
* Formula: C20H16NO4
* Exact mass: 334.1079
* Mol weight: 334.34

Name of this compound: Worenine
KEGG compound C17083

Cross-references
* PubChem: 96023558
* ChEBI: 80913
* NIKKAJI: J490.580F
